Proposed metabolic pathway of troxipide in the feces of rats with GU
Metabolites profiling and pharmacokinetics of troxipide and its pharmacodynamics in rats with gastric ulcer. Hongbin Guo, et al. Sci Rep. 2020;10:13619. PMC7423950, F5
